KCNN3
Type: protein
Organism: Homo sapiens
Identifier: Q9UGI6
Protein name: Small conductance calcium-activated potassium channel protein 3

Curated causal relations that act on it:
- Naphtho[1,2-d]thiazol-2-amine (chemical) up-regulates the activity of KCNN3 by chemical activation.
  Evidence (PMID 18955585; Chlorocebus aethiops, COS-7 cell): Here, we used the neuroprotectant riluzole as a template for the design of KCa2/3 channel activators that are potent enough for in vivo studies. Of a library of 41 benzothiazoles, we identified 2 compounds, anthra[2,1-d]thiazol-2-ylamine (SKA-20) and naphtho[1,2-d]thiazol-2-ylamine (SKA-31), which are 10 to 20 times more potent than riluzole and activate KCa2.1 with EC50 values of 430 nM and 2.9 μM, KCa2.2 with an EC50 value of 1.9 μM, KCa2.3 with EC50 values of 1.2 and 2.9 μM, and KCa3.1 with EC50 values of 115 and 260 nM.
- Riluzole (chemical) up-regulates the activity of KCNN3 by chemical activation.
  Evidence (PMID 18955585; Chlorocebus aethiops, COS-7 cell): Here, we used the neuroprotectant riluzole as a template for the design of KCa2/3 channel activators that are potent enough for in vivo studies. Of a library of 41 benzothiazoles, we identified 2 compounds, anthra[2,1-d]thiazol-2-ylamine (SKA-20) and naphtho[1,2-d]thiazol-2-ylamine (SKA-31), which are 10 to 20 times more potent than riluzole and activate KCa2.1 with EC50 values of 430 nM and 2.9 μM, KCa2.2 with an EC50 value of 1.9 μM, KCa2.3 with EC50 values of 1.2 and 2.9 μM, and KCa3.1 with EC50 values of 115 and 260 nM.